SynGO synapse annotation of Cck
GO-CAM causal activity model. Organism: Rattus norvegicus.
Rationale: immunoEM of Rat spinal cord stained for CCK-8 showed localization to presynaptic dense core vesicles.. Experimental description: M&M: "Twenty-seven adult male rats (Wistar, 250g) were used for the study." antibody: "The nonspecific absorption of the sheep antibodies coupled to peroxidase was determined by omitting the CCKoctapeptide antibodies in the first incubating medium: under such conditions no staining was observed in the sections. The same result was obtained when the CCK-octapeptide antiserum (at the dilution of I/500) was preincubated with I pg/ml of authentic sulphated CCK-8 before the incubation with tissue sections. Preincubation of the antiserum with 50 pg/ml of pentagastrin or CCK-4 also resulted in an almost complete absence of staining, therefore confirming that antibodies cross-reacted with these substances [as shown with radioimmunoassay (RIA) conditions, see above]. On the contrary, preincubation of the antiserum with 50pg/ml of thyroglobulin, (the protein used as carrier), [Leulenkephalin, [Metlenkephalin or substance P did not affect the staining."
Gene products: Cck

Annotated activities:
1. activity of Cck [PMID 6084830]
   occurs in: neuronal dense core vesicle lumen (part of spinal cord) [PMID 6084830]